Firemaster BP-6
Rattus norvegicus, Comparative Toxicogenomics Database, MeSH C015885

Firemaster BP-6 binds to protein:
- Ahr (PMID 6275573)

Interactions in context:
- Firemaster BP-6 inhibits the reaction [Tetrachlorodibenzodioxin binds to AHR protein] (PMID 6275573)
